Hydrogen sulfide biosynthesis in Aliivibrio fischeri (strain ATCC 700601 / ES114) (Vibrio fischeri)

Class: Sulfur metabolism

Sub-pathway: sulfite from sulfate
Step 1 of 3: Sulfate adenylyltransferase subunit 2, gene cysD (VF_0320), UniProt Q5E831, EC 2.7.7.4
  sulfate + ATP + H(+) = adenosine 5'-phosphosulfate + diphosphate [RHEA:18133]
  Evidence for the pathway: by sequence model
Step 1 of 3: Sulfate adenylyltransferase subunit 1, gene cysN (VF_0321), UniProt Q5E830, EC 2.7.7.4
  sulfate + ATP + H(+) = adenosine 5'-phosphosulfate + diphosphate [RHEA:18133]
  Function: With CysD forms the ATP sulfurylase (ATPS) that catalyzes the adenylation of sulfate producing adenosine 5'-phosphosulfate (APS) and diphosphate, the first enzymatic step in sulfur assimilation pathway. APS synthesis involves the formation of a high-energy phosphoric-sulfuric acid anhydride bond driven by GTP hydrolysis by CysN coupled to ATP hydrolysis by CysD.
  Evidence for the pathway: by sequence model
Step 3 of 3: Phosphoadenosine 5'-phosphosulfate reductase, gene cysH (VF_0312), UniProt Q5E839, EC 1.8.4.8
  [thioredoxin]-disulfide + sulfite + adenosine 3',5'-bisphosphate + 2 H(+) = [thioredoxin]-dithiol + 3'-phosphoadenylyl sulfate [RHEA:11724]
  Location: Cytoplasm
  Function: Catalyzes the formation of sulfite from phosphoadenosine 5'-phosphosulfate (PAPS) using thioredoxin as an electron donor.
  Evidence for the pathway: by sequence model

Sub-pathway: hydrogen sulfide from sulfite (NADPH route)
Step 1 of 1: Sulfite reductase [NADPH] hemoprotein beta-component, gene cysI (VF_0311), UniProt Q5E840, EC 1.8.1.2
  hydrogen sulfide + 3 NADP(+) + 3 H2O = sulfite + 3 NADPH + 4 H(+) [RHEA:13801]
  Cofactors: siroheme, [4Fe-4S] cluster
  Evidence for the pathway: by sequence model
Step 1 of 1: Sulfite reductase [NADPH] flavoprotein alpha-component, gene cysJ (VF_0310), UniProt Q5E841, EC 1.8.1.2
  hydrogen sulfide + 3 NADP(+) + 3 H2O = sulfite + 3 NADPH + 4 H(+) [RHEA:13801]
  Cofactors: FAD, FMN
  Function: Component of the sulfite reductase complex that catalyzes the 6-electron reduction of sulfite to sulfide. This is one of several activities required for the biosynthesis of L-cysteine from sulfate. The flavoprotein component catalyzes the electron flow from NADPH -> FAD -> FMN to the hemoprotein component.
  Evidence for the pathway: by sequence model
